JADE1 (Homo sapiens): relations recorded in PhosphoSitePlus

JADE1 has its phosphorylation controlled by CSNK1A1 [PMID 25100726].